MNXR206265: reaction in the MetaNetX namespace

Reaction: 1-Docosapentenoylglycerophosphocholine (Delta 4, 7, 10, 13, 16), Sn1-Lpc (22:5)-W6 (MNXM1560711) [side 1] + H(+) (MNXM1) [side 2] + ADP (MNXM40333) [side 2] + phosphate (MNXM9) [side 2] = 1-Docosapentenoylglycerophosphocholine (Delta 4, 7, 10, 13, 16), Sn1-Lpc (22:5)-W6 (MNXM1560711) [side 2] + ATP (MNXM3) [side 2] + H2O (WATER) [side 2]
Mass and charge balanced. Transport between compartments.

The same reaction in each source database:
- VMH PCHOLN2254_HSABCt: Water [cytosol] + ATP [cytosol] + 1-Docosapentenoylglycerophosphocholine (Delta 4, 7, 10, 13, 16), Sn1-Lpc (22:5)-W6 [cytosol] => h [cytosol] + ADP [cytosol] + hydrogenphosphate [cytosol] + 1-Docosapentenoylglycerophosphocholine (Delta 4, 7, 10, 13, 16), Sn1-Lpc (22:5)-W6 [extracellular]
